SPDYE2
Organism: Homo sapiens
Identifier: Q495Y8
Protein name: Speedy protein E2

Regulation collected from pathway and interaction resources:
AR (Androgen receptor) regulates transcription of SPDYE2 [HTRIdb; PMID 20610535]

Intercellular roles and location: intracellular